Pathway figure: Schema illustrating the regulation of the autophagic pathway under diverse stressful conditions in cancer cells
Paper: The Roles of Autophagy in Cancer. Chul Won Yun, et al. Int J Mol Sci. 2018 Nov;19(11):3466. PMC6274804, F1
Automatic matches of the figure's words to Homo sapiens gene names (unchecked): ULK1, ATG13, ATG101, ATG5, ATG12, ATG3, ATG7, ATG10

Caption: A schema illustrating the regulation of the autophagic pathway under diverse stressful conditions in cancer cells.
